Type: small molecule
Organism: Homo sapiens

Targets:
- [this small molecule] down-regulates AMP (small molecule) (indirect). PMID 10409121
- [this small molecule] up-regulates the quantity of UDP(3-) (small molecule) as its precursor. PMID 16157350
- [this small molecule] up-regulates the quantity of lactose (small molecule) as its precursor. PMID 16157350

Regulator: D-glucopyranose
Identifier: CHEBI:4167